Curated chemical-gene interactions, Comparative Toxicogenomics Database
Organism: Bos taurus

The compound results in increased expression of mRNA:
- HSP90AA1, HSP90AB1, HSPA1A, HSPA6 (PMID 28115653)
- CHPF, CHPF2, CHSY1 (PMID 37532579)
- HAS3 (PMID 39837363)
- MTF1 (PMID 25105504)

The compound results in increased phosphorylation of protein:
- HSP27, MAPK1, MAPK14, MAPK3 (PMID 17335952)
- MAPK8 (PMID 39837363)

The compound results in increased expression of protein:
- HSP90AA1, HSP90AB1, HSPA1A (PMID 28115653)
- CHSY1 (PMID 37532579)

The compound results in decreased activity of protein:
- G6PD, GAPDH (PMID 16752219)
- DMAC2L (PMID 6116711)

The compound results in increased activity of protein:
- G6PD, GAPDH (PMID 16752219)

The compound results in decreased uptake of protein:
- ALB (PMID 10581208)

The compound affects the expression of protein:
- HAS3 (PMID 39837363)

The compound results in increased metabolism of protein:
- HSP90AB1 (PMID 28115653)

The compound affects the localization of protein:
- RELA (PMID 39837363)

Interactions in context:
- the compound inhibits the reaction [Catechin binds to ALB protein] (PMID 22024460)
- the compound inhibits the reaction [taxifolin binds to ALB protein] (PMID 22301163)
- CBS protein results in decreased susceptibility to the compound (PMID 28115653)
- bisindolylmaleimide I affects the reaction [the compound results in increased expression of CHSY1 mRNA] (PMID 37532579)
- bisindolylmaleimide I affects the reaction [the compound results in increased expression of CHSY1 protein] (PMID 37532579)
- PRKCA protein affects the reaction [the compound results in increased expression of CHSY1 mRNA] (PMID 37532579)
- CTH protein inhibits the reaction [the compound results in increased expression of HSPA1A protein] (PMID 28115653)
- CTH protein results in decreased susceptibility to the compound (PMID 28115653)
- the compound binds to and affects the folding of DMAC2L protein (PMID 16579955)
- dithiol inhibits the reaction [the compound results in decreased activity of DMAC2L protein] (PMID 6116711)
- JUN protein affects the reaction [the compound results in increased expression of HAS3 mRNA] (PMID 39837363)
- pyrazolanthrone inhibits the reaction [the compound results in increased expression of HAS3 mRNA] (PMID 39837363)
- the compound inhibits the reaction [HSF1 protein binds to HSP90AB1 protein] (PMID 28115653)
- the compound results in increased expression of and results in increased phosphorylation of and results in increased localization of and results in increased activity of HSF1 protein (PMID 28115653)
- HSF1 affects the reaction [the compound results in increased expression of HSPA1A protein] (PMID 28115653)
- HSF1 protein results in decreased susceptibility to the compound (PMID 28115653)
- the compound promotes the reaction [MAPK14 protein results in increased phosphorylation of HSP27 protein] (PMID 17335952)
- SB 203580 inhibits the reaction [the compound results in increased phosphorylation of HSP27 protein] (PMID 17335952)
- [the compound Chloride results in increased abundance of the compound] which results in increased expression of and results in increased phosphorylation of JUN protein (PMID 34822840)
- [the compound Chloride results in increased abundance of the compound] which results in increased phosphorylation of MAPK8 protein (PMID 34822840)
- the compound promotes the reaction [Zinc results in increased expression of MTF1 protein] (PMID 25105504)
- Zinc promotes the reaction [the compound results in increased expression of MTF1 mRNA] (PMID 25105504)
- [the compound Chloride results in increased abundance of the compound] which results in increased phosphorylation of NFKBIA protein (PMID 34822840)
- the compound promotes the reaction [PON1 protein results in increased metabolism of Paraoxon] (PMID 24563030)
- 3-Pyridinecarboxylic acid, 1,4-dihydro-2,6-dimethyl-5-nitro-4-(2-(trifluoromethyl)phenyl)-, Methyl ester promotes the reaction [PTH protein results in increased uptake of the compound] (PMID 7524195)
- Nifedipine inhibits the reaction [3-Pyridinecarboxylic acid, 1,4-dihydro-2,6-dimethyl-5-nitro-4-(2-(trifluoromethyl)phenyl)-, Methyl ester promotes the reaction [PTH protein results in increased uptake of the compound]] (PMID 7524195)
- Nifedipine inhibits the reaction [PTH protein results in increased uptake of the compound] (PMID 7524195)
- PTH protein results in increased uptake of the compound (PMID 7524195)
- [the compound Chloride results in increased abundance of the compound] which affects the localization of RELA protein (PMID 34822840)
- pyrazolanthrone inhibits the reaction [[the compound Chloride results in increased abundance of the compound] which affects the localization of RELA protein] (PMID 34822840)
- RELA protein affects the reaction [[the compound Chloride results in increased abundance of the compound] which results in increased expression of SLC39A8 mRNA] (PMID 34822840)
- [the compound Chloride results in increased abundance of the compound] which results in decreased expression of SLC39A10 mRNA (PMID 34822840)
- [the compound Chloride results in increased abundance of the compound] which results in increased expression of SLC39A14 mRNA (PMID 34822840)
- [the compound Chloride results in increased abundance of the compound] which results in decreased expression of SLC39A2 mRNA (PMID 34822840)
- [the compound Chloride results in increased abundance of the compound] which results in decreased expression of SLC39A6 mRNA (PMID 34822840)
- [the compound Chloride results in increased abundance of the compound] which results in increased expression of SLC39A8 mRNA (PMID 34822840)
- pyrazolanthrone inhibits the reaction [[the compound Chloride results in increased abundance of the compound] which results in increased expression of SLC39A8 mRNA] (PMID 34822840)

Effects on cell and tissue processes:
- the compound results in increased apoptotic process, in Kidney, Cell Line (PMID 25105504)
- Zinc inhibits the reaction [the compound results in increased apoptotic process], in Kidney, Cell Line (PMID 25105504)
- ALB protein inhibits the reaction [the compound results in decreased ATP biosynthetic process], in Spermatozoa (PMID 27289041)
- [Zinc affects cadmium ion transport] which results in decreased abundance of the compound, in Kidney, Cell Line, Intracellular Space (PMID 25105504)
- the compound results in decreased cell population proliferation, in Aorta, Endothelial Cells, Cells, Cultured (PMID 25420466)
- the compound results in decreased cell population proliferation, in Aorta, Muscle, Smooth, Cells, Cultured (PMID 25420466)
- FGF2 protein promotes the reaction [the compound results in decreased cell population proliferation], in Aorta, Endothelial Cells, Cells, Cultured (PMID 25420466)
- Heparin promotes the reaction [the compound results in decreased cell population proliferation], in Aorta, Endothelial Cells, Cells, Cultured (PMID 25420466)
- Heparitin Sulfate promotes the reaction [the compound results in decreased cell population proliferation], in Aorta, Endothelial Cells, Cells, Cultured (PMID 25420466)
- [the compound Chloride results in increased abundance of the compound] which results in decreased cellular metabolic process, in Aorta, Endothelial Cells, Cells, Cultured (PMID 34822840)
- the compound results in increased chondroitin sulfate biosynthetic process, in Aorta, Endothelial Cells, Cells, Cultured (PMID 37532579)
- [the compound results in increased chondroitin sulfate biosynthetic process] which results in increased secretion of Chondroitin, in Aorta, Endothelial Cells, Cells, Cultured (PMID 37532579)
- the compound results in increased dermatan sulfate biosynthetic process, in Aorta, Endothelial Cells, Cells, Cultured (PMID 37532579)
- [the compound results in increased dermatan sulfate biosynthetic process] which results in increased secretion of Dermatan Sulfate, in Aorta, Endothelial Cells, Cells, Cultured (PMID 37532579)
- the compound affects hyaluronan metabolic process, in Aorta, Endothelial Cells (PMID 39837363)
- [the compound affects hyaluronan metabolic process] which results in increased secretion of Hyaluronic Acid, in Aorta, Endothelial Cells (PMID 39837363)
- pyrazolanthrone inhibits the reaction [[the compound affects hyaluronan metabolic process] which results in increased secretion of Hyaluronic Acid], in Aorta, Endothelial Cells (PMID 39837363)
- the compound results in increased mitochondrial depolarization, in Kidney, Cell Line, Mitochondria (PMID 25105504)
- Zinc inhibits the reaction [the compound results in increased mitochondrial depolarization], in Kidney, Cell Line, Mitochondria (PMID 25105504)
- ALB protein inhibits the reaction [the compound results in decreased NAD biosynthetic process], in Spermatozoa (PMID 27289041)
- [the compound Chloride results in increased abundance of the compound] which affects protein import into nucleus, in Aorta, Endothelial Cells, Cells, Cultured (PMID 34822840)
- [[the compound Chloride results in increased abundance of the compound] which affects protein import into nucleus] which results in increased import of RELA protein, in Aorta, Endothelial Cells, Cells, Cultured (PMID 34822840)
- pyrazolanthrone inhibits the reaction [[[the compound Chloride results in increased abundance of the compound] which affects protein import into nucleus] which results in increased import of RELA protein], in Aorta, Endothelial Cells, Cells, Cultured (PMID 34822840)
- the compound affects reactive oxygen species metabolic process, in Kidney, Cell Line (PMID 25105504)
- [the compound affects reactive oxygen species metabolic process] which results in increased abundance of Reactive Oxygen Species, in Kidney, Cell Line (PMID 25105504)
- Zinc inhibits the reaction [[the compound affects reactive oxygen species metabolic process] which results in increased abundance of Reactive Oxygen Species], in Kidney, Cell Line (PMID 25105504)

Compound: Cadmium (MeSH D002104)
